Mg-Protoporphyrin IX 13-monomethyl ester (cpd02762) in ModelSEED biochemistry

formula C35H33MgN4O4, charge -1, mass 597.0; SMILES C=CC1=C(C)C2=[N]3->[Mg]45<-[N]6=C(C=c7c(C)c(C=C)c([n]74)=C2)C(C)=C(CCC(=O)[O-])C6=Cc2c(CCC(=O)OC)c(C)c([n]25)C=C13; InChIKey CIGZGPHQVCZXPO-NCCDZXNNSA-M

Synonyms: Magnesium protoporphyrin IX 13-methyl ester; Magnesium protoporphyrin monomethyl ester; Magnesium-protoporphyrin IX 13-monomethyl ester; Mg-protoporphyrin monomethyl ester; MgP monomethyl ester; MgPMME; magnesium protoporphyrin monomethyl ester; magnesium-protoporphyrin IX 13-methyl ester

KEGG C04536; MetaCyc MG-PROTOPORPHYRIN-MONOMETHYL-ESTER; BiGG mppp9om

Formed in:
- S-Adenosyl-L-methionine + Mg-protoporphyrin IX <=> S-Adenosyl-homocysteine + Mg-Protoporphyrin IX 13-monomethyl ester (rxn02959, EC 2.1.1.11)
- NADH + H+ + 13(1)-Hydroxy-Mg-protoporphyrin IX 13-monomethyl ester => H2O + NAD + Mg-Protoporphyrin IX 13-monomethyl ester (rxn11940)
Consumed in:
- NADPH + O2 + H+ + Mg-Protoporphyrin IX 13-monomethyl ester => H2O + NADP + 13(1)-Hydroxy-Mg-protoporphyrin IX 13-monomethyl ester (rxn04152, EC 1.14.13.81)
- H2O + Mg-Protoporphyrin IX 13-monomethyl ester <=> 2 H+ + 13(1)-Hydroxy-Mg-protoporphyrin IX 13-monomethyl ester (rxn04155)
- H2O + Mg-Protoporphyrin IX 13-monomethyl ester + A <=> 13(1)-Hydroxy-Mg-protoporphyrin IX 13-monomethyl ester + AH2 (rxn11665)
- 3 NADPH + 3 O2 + 3 H+ + Mg-Protoporphyrin IX 13-monomethyl ester => 5 H2O + 3 NADP + Divinylprotochlorophyllide (rxn23456, EC 1.14.13.81)
- H2O + NADPH + Mg-Protoporphyrin IX 13-monomethyl ester <=> NADP + 3 H+ + 13(1)-Hydroxy-Mg-protoporphyrin IX 13-monomethyl ester (rxn25160, EC 1.14.13.-)
- NADPH + O2 + Mg-Protoporphyrin IX 13-monomethyl ester => NADP + 13(1)-Hydroxy-Mg-protoporphyrin IX 13-monomethyl ester (rxn30853)
- H2O + 3 S-Adenosyl-L-methionine + Mg-Protoporphyrin IX 13-monomethyl ester <=> 3 L-Methionine + 3 H+ + 3 5'-Deoxyadenosine + Divinylprotochlorophyllide (rxn46812, EC 1.21.98.3)
- H2O + S-Adenosyl-L-methionine + Mg-Protoporphyrin IX 13-monomethyl ester <=> L-Methionine + H+ + 5'-Deoxyadenosine + 13(1)-Hydroxy-Mg-protoporphyrin IX 13-monomethyl ester (rxn46959)